1,2-Ethanediol (cpd00992) in ModelSEED biochemistry

formula C2H6O2, charge 0, mass 62.0; SMILES OCCO; InChIKey LYCAIKOWRPUZTN-UHFFFAOYSA-N

Synonyms: 1,2-Dihydroxyethane; 2-Hydroxyethanol; 2-hydroxyethanol; Ethane-1,2-diol; Ethanediol; Ethylene glycol; Glycol; HO-CH2-CH2-OH

KEGG C01380, C15588; MetaCyc GLYCOL; ChEBI 30742

Formed in:
- H2O + Ethylene oxide <=> 1,2-Ethanediol (rxn04074, EC 3.3.2.10)
- H2O + Epoxide <=> 1,2-Ethanediol (rxn39367)
- H2O + 4-[(2-hydroxyethoxy)carbonyl]benzoate => H+ + 1,2-Ethanediol + Terephthalate (rxn41608, EC 3.1.1.102)
- NADPH + H+ + Glycolaldehyde <=> NADP + 1,2-Ethanediol (rxn43611)
- 2 H2O + (2,5-ethylene furandicarboxylate)(n) <=> 2 H+ + 1,2-Ethanediol + 2,5-furan dicarboxylate + (2,5-ethylene furandicarboxylate)(n-1) (rxn51578)
Consumed in:
- NAD + 1,2-Ethanediol <=> NADH + H+ + Glycolaldehyde (rxn01305, EC 1.1.1.77)
- 1,2-Ethanediol + 2 Cytochromes-C550-Ox <=> 2 H+ + Glycolaldehyde + 2 Cytochromes-C550-Red (rxn58189)
- 1,2-Ethanediol => H2O + Acetaldehyde (rxn60309)